Ligand: oleic acid
Type: metabolite

Targets:
1. FFA1 receptor [FFAR1] (agonist, full agonist; pEC50 3.9-5.7; human; PMID 12496284, 12565875, 12629551)
2. FFA4 receptor [FFAR4] (agonist, full agonist; pEC50 4.7; human; PMID 22282525)
3. PLD2 [PLD2] (activator, activation, non-selective; human; PMID 12374567)